PQQ (Pyrroloquinoline-quinone) oxidized form (cpd30039) in ModelSEED biochemistry

Consumed in:
- Ethanol + PQQ (Pyrroloquinoline-quinone) oxidized form <=> 2 H+ + Acetaldehyde + PQQ (pyrroloquinoline-quinone) reduced form (rxn34195)
- PQQ (Pyrroloquinoline-quinone) oxidized form <=> PQQ (pyrroloquinoline-quinone) reduced form (rxn35236)